Relations of Homo sapiens TEDC2 in Comparative Toxicogenomics Database, through Pathway Commons

TEDC2 is affected by Copper [PMID 20971185]; N(alpha)-methyl-L-tryptophan [PMID 31054353]; Resveratrol [PMID 23557933]; acrolein [PMID 32699268, 32845096]; acrylamide [PMID 32763439]; aflatoxin B1 [PMID 30157460]; alpha-pinene [PMID 32699268]; atrazine [PMID 22378314]; benzo[a]pyrene [PMID 32234424]; calcitriol [PMID 21592394]; cisplatin [PMID 27392435, 27594783]; copper(II) sulfate [PMID 19549813]; dioxygen [PMID 26516004]; lead(0) [PMID 28903495]; ozone [PMID 32699268, 32845096]; perfluorooctanoic acid [PMID 36326898]; sodium arsenite [PMID 28595984, 29301061, 34032870]; sunitinib [PMID 31533062]; temozolomide [PMID 31758290]; testosterone [PMID 21592394]; urethane [PMID 28818685]; valproic acid [PMID 29154799]; volatile organic compound [PMID 32699268].